# CYBB
Type: protein
Organism: Homo sapiens
Identifier: P04839
Protein name: NADPH oxidase 2

Curated causal relations that act on it:
GATA1 (Erythroid transcription factor) up-regulates the quantity of CYBB by transcriptional regulation.
  Evidence (PMID 10734088; Homo sapiens): These results suggest that GATA-1 is an activator and that GATA-2 is a relative competitive inhibitor of GATA-1 in the expression of the gp91(phox) gene in human eosinophils.

IRF8 (Interferon regulatory factor 8) increases the expression of CYBB by transcriptional regulation (indirect).
  Evidence (PMID 11483597; Homo sapiens, U-937 cell): we found that tyrosine phosphorylated ICSBP activates CYBB and NCF2 transcription, during late myeloid differentiation, by interacting with PU.1, IRF1 and CBP.

hsa-mir-106b-5p (microRNA) represses the expression of CYBB by post transcriptional regulation.
  Evidence (PMID 28235791; Mus musculus, RAW-264.7 cell): MiR-106b is able to regulate the expression of CYBB and its downstream products in human and murine macrophages. In vitro and in vivo studies in mice have confirmed that miRNA PK3 particles can inhibit the expression and activity of CYBB and significantly improve infarct size and acute cardiac function after myocardial infarction.

hsa-mir-148b-3p (microRNA) represses the expression of CYBB by post transcriptional regulation.
  Evidence (PMID 28235791; Mus musculus, RAW-264.7 cell): MiR-148b can regulate the expression of CYBB and its downstream products in human and murine macrophages. In vitro and in vivo studies in mice have confirmed that PK3-miRNA particles can inhibit the expression and activity of CYBB and significantly improve infarct size and acute cardiac function after myocardial infarction.

hsa-mir-204-5p (microRNA) represses the expression of CYBB by post transcriptional regulation.
  Evidence (PMID 28235791; Mus musculus, RAW-264.7 cell): MiR-204 can regulate the expression of CYBB and its downstream products in human and murine macrophages. In vitro and in vivo studies in mice have confirmed that PK3-miRNA particles can inhibit the expression and activity of CYBB and significantly improve infarct size and acute cardiac function after myocardial infarction.

GATA2 (Endothelial transcription factor GATA-2) down-regulates the quantity of CYBB by transcriptional regulation.
  Evidence (PMID 10734088; Homo sapiens): These results suggest that GATA-1 is an activator and that GATA-2 is a relative competitive inhibitor of GATA-1 in the expression of the gp91(phox) gene in human eosinophils.